Pathway figure: Possible pathway of the antioxidant and neuroprotective action of the EDR peptide in Alzheimer’s disease, associated with impaired MAPK signaling
Paper: EDR Peptide: Possible Mechanism of Gene Expression and Protein Synthesis Regulation Involved in the Pathogenesis of Alzheimer’s Disease. Vladimir Khavinson, et al. Molecules. 2021 Jan;26(1):159. PMC7795577, F2
Text mining of the figure suggests these Homo sapiens genes: AIMP2, PEG10, MAPK8, MAPK9, MAPK10, MAPK3, CRK, MAPK14, MAPK1, GRAP2, AHSA1, POLDIP2, MAPK11, MAPK12, MAPK13, MAPK7

Caption: Possible pathway of the antioxidant and neuroprotective action of the EDR peptide in Alzheimer’s disease, associated with impaired MAPK signaling. The EDR peptide can exert neuroprotective and antioxidant effects in AD by regulating the expression of ERK1/2, which is evidenced by experimental data. Kinases JNK, p38, ERK5 are involved in the regulation of oxidative stress in neurons. Currently, the effect of the EDR peptide on these kinases has not been studied. However, it can be assumed that the antioxidant properties of the EDR peptide are associated with direct or indirect regulation of the functions of JNK, p38 and ERK5.
